# Eicosanoid derivatives

SwissLipids class SLM:000501332.
Parent class: Fatty acyls and derivatives
ChEBI: CHEBI:23899
Subclasses: Oxo-eicosatetraenoates; Epoxyeicosatetraenoates; Prostaglandins; Leukotrienes; Thromboxanes; Lipoxins; Hydroxyeicosatetraenoates; Hydroperoxyeicosatetraenoates; Dihydroxy-eicosatetraenoates; Hydroperoxyeicosatrienoates; Hydroxyeicosapentaenoates; Hydroperoxyeicosapentaenoates; Epoxyeicosatrienoates
Lipid structures in the class: 6